Histone Deacetylase Inhibitors
organism not stated, Comparative Toxicogenomics Database, MeSH D056572

Histone Deacetylase Inhibitors results in decreased activity of protein:
- HDAC1 (PMID 34929181)

Effects on cell and tissue processes:
- Histone Deacetylase Inhibitors results in increased histone acetylation (PMID 22923501)
